Pathway: polypeptide chain elongation
Organism: Salmonella dublin (strain CT_02021853)

Class: Protein biosynthesis

Member: Elongation factor P, gene efp (SeD_A4731), UniProt B5FRK6
  Location: Cytoplasm
  Function: Involved in peptide bond synthesis. Alleviates ribosome stalling that occurs when 3 or more consecutive Pro residues or the sequence PPG is present in a protein, possibly by augmenting the peptidyl transferase activity of the ribosome. Modification of Lys-34 is required for alleviation.
  Evidence for the pathway: by sequence model
Member: Elongation factor protein EfpL, gene efpL (SeD_A2562), UniProt B5FNL7
  Location: Cytoplasm
  Function: Involved in peptide bond synthesis. Alleviates ribosome stalling at di-proline-containing sequences; in rare cases stalled nascent peptides lacking di-Pro can also be rescued.
  Evidence for the pathway: by sequence model
